DNAJC11 (DnaJ (Hsp40) homolog, subfamily C, member 11)
Signalling relations curated in SPIKE. Organism: Homo sapiens.

- Interacts with: GSTK1 (Y2H) [PMID 17145710]; PTP4A3 (Y2H) [PMID 17145710]